Organism: Legionella pneumophila subsp. pneumophila (strain Philadelphia 1 / ATCC 33152 / DSM 7513)

Member: Aconitate hydratase A, gene acn (lpg1690), UniProt P37032, EC 4.2.1.3, 4.2.1.99
  citrate = D-threo-isocitrate [RHEA:10336]
  (2S,3R)-3-hydroxybutane-1,2,3-tricarboxylate = 2-methyl-cis-aconitate + H2O [RHEA:17941]
  Cofactors: [4Fe-4S] cluster
  Evidence for the pathway: curator inference

Pathway: propanoate degradation (organic acid metabolism) in Legionella pneumophila subsp. pneumophila (strain Philadelphia 1 / ATCC 33152 / DSM 7513).
